1,3-beta-galactosyl-N-acetylhexosamine phosphorylase
Rhea reaction RHEA:20285

Enzyme classification: EC 2.4.1.211, 1,3-beta-galactosyl-N-acetylhexosamine phosphorylase
Equation: beta-D-galactosyl-(1->3)-N-acetyl-D-glucosamine + phosphate = alpha-D-galactose 1-phosphate + N-acetyl-D-glucosamine
Participants:
- beta-D-galactosyl-(1->3)-N-acetyl-D-glucosamine [β-D-Galp-(1→3)-D-GlcpNAc]: CHEBI:27707; formula C14H25NO11, charge 0; SMILES CC(=O)N[C@H]1C(O)O[C@H](CO)[C@@H](O)[C@@H]1O[C@@H]1O[C@H](CO)[C@H](O)[C@H](O)[C@H]1O
- phosphate [hydrogenphosphate]: CHEBI:43474; formula HO4P, charge -2; SMILES O=P([O-])([O-])O
- alpha-D-galactose 1-phosphate [α-D-galactose 1-phosphate(2−)]: CHEBI:58336; formula C6H11O9P, charge -2; SMILES O=P([O-])([O-])O[C@H]1O[C@H](CO)[C@H](O)[C@H](O)[C@H]1O
- N-acetyl-D-glucosamine: CHEBI:506227; formula C8H15NO6, charge 0; SMILES CC(=O)N[C@H]1C(O)O[C@H](CO)[C@@H](O)[C@@H]1O
Reaction SMILES (left to right): CC(=O)N[C@H]1C(O)O[C@H](CO)[C@@H](O)[C@@H]1O[C@@H]1O[C@H](CO)[C@H](O)[C@H](O)[C@H]1O.O=P([O-])([O-])O>>O=P([O-])([O-])O[C@H]1O[C@H](CO)[C@H](O)[C@H](O)[C@H]1O.CC(=O)N[C@H]1C(O)O[C@H](CO)[C@@H](O)[C@@H]1O
Status: approved, chemically balanced.
Gene Ontology function: GO:0050500 1,3-beta-galactosyl-N-acetylhexosamine phosphorylase activity
Cross-references: MetaCyc 2.4.1.211-RXN; KEGG R05326

Enzymes curated in Swiss-Prot (3 proteins, 2 organisms):
- Bifidobacterium longum subsp. longum (strain ATCC 15707 / DSM 20219 / JCM 1217 / NCTC 11818 / E194b): lnpA, 1,3-beta-galactosyl-N-acetylhexosamine phosphorylase (E8MF13; experimental; PMID:15933016, PMID:19124470)
- Lachnoclostridium phytofermentans (strain ATCC 700394 / DSM 18823 / ISDg) (Clostridium phytofermentans): Cphy_0577, 1,3-beta-galactosyl-N-acetylhexosamine phosphorylase Cphy0577 (A9KIW5; experimental; PMID:19491100); Cphy_3030, 1,3-beta-galactosyl-N-acetylhexosamine phosphorylase Cphy3030 (A9KQ75; experimental; PMID:19491100)

Literature: PMID:9889079, PMID:19124470, PMID:15933016, PMID:19491100
